# Transferred to 7.3.2.6
EC 3.6.3.55
Class: Hydrolases > Acting on acid anhydrides > Acting on acid anhydrides to catalyse transmembrane movement of substances

## Comment
  Transferred entry: tungstate-importing ATPase. Now EC 7.3.2.6, tungstate-importing ATPase

## History
  EC 3.6.3.55 created 2013, deleted 2018
